KDR-SHC2 complex
Homo sapiens, CORUM

SHC-transforming protein 2 (Sck; SHC2) forms a complex with KDR in VEGF-stimulated HEK293 cells indicating that KDR utilizes ShcB (SHC2) to transduce its mitogenic response.

Functions: cellular response to vascular endothelial growth factor stimulus; vascular endothelial growth factor receptor signaling pathway
Cell line: HEK293 cells, VEGF-stimultated
Purification: anti tag coimmunoprecipitation
Reference: PMID 10749680

Subunits (2):
- KDR (kinase insert domain receptor): Vascular endothelial growth factor receptor 2
- SHC2 (SHC adaptor protein 2): SHC-transforming protein 2
